MNXR187995: reaction in the MetaNetX namespace

Reaction: C37-phenolcarboxyphthiodiolenone (MNXM164648) + ACP (MNXM740696) = O-(S-C37-(phenol)carboxyphthiodiolenoneylpantetheine-4'-phosphoryl)-L-serine residue (MNXM164649) + H2O (WATER)
Not balanced or not checked.

The same reaction in each source database:
- ModelSEED rxn48428: H2O + C37-phenolcarboxyphthiodiolenone-PpsAE = H+ + ACP + (4E,9R,11R)-9,11-dihydroxy-29-(4-hydroxyphenyl)-2,4-dimethyl-3-oxononacos-4-enoate
